A glycan

Properties
- Mass: 1203.1
- Composition: (Gal)2 (GalNAc)1 (Glc)1 (GlcNAc)1 (LFuc)2

Name of this glycan: (Gal)2 (GalNAc)1 (Glc)1 (GlcNAc)1 (LFuc)2
KEGG glycan G01936
